APBA1
Organism: Homo sapiens
Identifier: Q02410
Protein name: Amyloid-beta A4 precursor protein-binding family A member 1

Regulation collected from pathway and interaction resources:
APP (Amyloid-beta precursor protein) acts on APBA1 [AlzPathway, ELM, HINT, HPRD, IntAct, LMPID, SPIKE; PMID 12927332, 10373567, 18833287, 8887653, 9321393, 12196555, 17428983, 35914814, 31413325, 17145710]
CASK (Peripheral plasma membrane protein CASK) acts on APBA1 [BioGRID, ELM, HINT, HPRD, LMPID, PhosphoPoint; PMID 9952408, 21763699, 33961781, 9822620, 9753324]
GNRHR (Gonadotropin-releasing hormone receptor) activates APBA1 [SPIKE; PMID 17293448]
AR (Androgen receptor) regulates transcription of APBA1 [HTRIdb; PMID 20610535]
GATA3 (Trans-acting T-cell-specific transcription factor GATA-3) induces transcription of APBA1 [DoRothEA-A, HTRI, HTRIdb, PAZAR, DoRothEA confidence A; PMID 19559773]
SP3 (Transcription factor Sp3) induces transcription of APBA1 [ExTRI, NTNU.Curated; PMID 22136355]
Binding partners, no direction known: APBA1 [DOMINO, ELM, HINT, LMPID; PMID 16007100, 9321393]; CACNA1B [HPRD, SPIKE; PMID 10455105, 12177192, 16007100]; CCS [HINT, HPRD, Lit-BM-17; PMID 11115513, 33961781]; CSNK1G1 [CA1, Cui2007, Wang; PMID 12040031]; KIF17 [HPRD, SPIKE; PMID 12514209, 16713569]; PSEN1 [HINT, HPRD, IntAct, LMPID, SPIKE; PMID 11083918, 16007100, 12196555, 10551805]; RAB6A [IntAct, Lit-BM-17; PMID 23737971]; RAB6B [IntAct, Lit-BM-17; PMID 23737971]

Intercellular roles and location: intracellular, transmembrane
SIGNOR pathways: Neurotransmitters release